Target: BCL9L
Organism: Homo sapiens
Identifier: Q86UU0
Protein name: B-cell CLL/lymphoma 9-like protein

Regulation collected from pathway and interaction resources:
- AR (Androgen receptor) regulates transcription of BCL9L [HTRIdb; PMID 20610535]
- FOXP3 (Forkhead box protein P3) regulates transcription of BCL9L [HTRIdb; PMID 20554955]
- NR1I2 (Nuclear receptor subfamily 1 group I member 2) induces transcription of BCL9L [HTRI, HTRIdb, DoRothEA confidence D; PMID 19129222]
- PAX6 (Paired box protein Pax-6) induces transcription of BCL9L [Pavlidis2021; PMID 25184676]
- hsa-miR-766-3p targets the mRNA of BCL9L [miRTarBase; PMID 33117820]

Intercellular roles and location: intracellular